Reaction: L-leucine + (indol-3-yl)acetate + ATP = diphosphate + N-(indole-3-acetyl)-L-leucine + AMP
Mass and charge balanced.
Compounds:
- L-leucine (MNXM1106761; chebi:57427), C6H13NO2, charge 0, SMILES CC(C)C[C@H]([NH3+])C(=O)[O-]
- (indol-3-yl)acetate (MNXM383; chebi:30854), C10H8NO2, charge -1, SMILES O=C([O-])CC1=CNC2=C1C=CC=C2
- ATP (MNXM3; chebi:30616), C10H12N5O13P3, charge -4, SMILES NC1=NC=NC2=C1N=CN2[C@@H]1O[C@H](COP(=O)([O-])OP(=O)([O-])OP(=O)([O-])[O-])[C@@H](O)[C@H]1O
- diphosphate (MNXM11; chebi:33019), HO7P2, charge -3, SMILES [H]OP(=O)([O-])OP(=O)([O-])[O-]
- N-(indole-3-acetyl)-L-leucine (MNXM726476; chebi:71675), C16H20N2O3, charge 0, SMILES CC(C)C[C@H](NC(=O)CC1=CNC2=CC=CC=C12)C(=O)O
- AMP (MNXM728294; chebi:456215), C10H12N5O7P, charge -2, SMILES NC1=NC=NC2=C1N=CN2[C@@H]1O[C@H](COP(=O)([O-])[O-])[C@@H](O)[C@H]1O

The same reaction in each source database:
- MetaCyc: (indol-3-yl)acetate + L-leucine + ATP => H+ + (indol-3-yl)acetyl-L-leucine + diphosphate + AMP
- ModelSEED: ATP + L-Leucine + Indoleacetate = PPi + AMP + 2 H+ + IAA-Leu

Names: RXN-2945.c; RXN-2945; rxn1117_m
EC numbers: 6.3; 6.3.-.-
Source identifiers: MetaCyc RXN-2945, ModelSEED rxn23821, ModelSEED rxn32542
MetaNetX MNXR121645
